Proteinase-activated receptor 4
Homo sapiens, CORUM

Thrombin activates platelets by binding and cleaving protease-activated receptors 1 and 4 (PAR1 and PAR4). PAR4 forms homodimers. The present study has used a panel of chimeric proteins and PAR4 point mutants to map the region on PAR4 required for homodimers to a hydrophobic interface within transmembrane helix 4 (PMID: 22318735).

Synonyms: F2RL3 homodimer
Functions: G protein-coupled receptor signaling pathway; platelet activation; thrombin-activated receptor signaling pathway
Cell line: HEK293 cells
Purification: bioluminescence resonance energy transfer; bimolecular fluorescence complementation
Reference: PMID 22318735

Subunits (1):
- F2RL3 (F2R like thrombin or trypsin receptor 3): Proteinase-activated receptor 4; 2 copies
